Reaction: diphosphate + Iso C170 CoA + AMP = Fatty acid (Iso-C17:0) + ATP + CoA
Not balanced or not checked.

The same reaction in each source database:
- BiGG: AMP C10H12N5O7P + Diphosphate + Iso C170 CoA C38H64N7O17P3S1 = ATP C10H12N5O13P3 + Coenzyme A + Fatty acid (Iso-C17:0)

Names: Fatty acid CoA ligase Iso C170

Source identifiers: BiGG FACOAL170_ISO
MetaNetX MNXR99160
